Rimonabant
Cricetulus griseus, Comparative Toxicogenomics Database, MeSH D000077285

Effects on cell and tissue processes:
- Rimonabant inhibits the reaction [arachidonyl dopamine affects cellular calcium ion homeostasis], in CHO Cells, Intracellular Space (PMID 26398720)
